# General Secretory Pathway (Sec)
Organism: Homo sapiens
Source: TCDB, family

Members (17):
1. ANXA11, BCAP29, BCAP31, PDCD6, SEC31A, SEC61A1, SEC61A2, SEC61B, SEC61G, SEC63, SRP14, SRP19, SRP54, SRP68, SRP72, SRP9, SSR1